Pathway: L-proline biosynthesis
Organism: Acidovorax sp. (strain JS42)

Class: Amino-acid biosynthesis

Sub-pathway: L-glutamate 5-semialdehyde from L-glutamate
Step 1 of 2: Glutamate 5-kinase, gene proB (Ajs_0844), UniProt A1W4B1, EC 2.7.2.11
  L-glutamate + ATP = L-glutamyl 5-phosphate + ADP [RHEA:14877]
  Location: Cytoplasm
  Evidence for the pathway: by sequence model
Step 2 of 2: Gamma-glutamyl phosphate reductase, gene proA (Ajs_3913), UniProt A1WCP4, EC 1.2.1.41
  L-glutamate 5-semialdehyde + phosphate + NADP(+) = L-glutamyl 5-phosphate + NADPH + H(+) [RHEA:19541]
  Location: Cytoplasm
  Function: Catalyzes the NADPH-dependent reduction of L-glutamate 5-phosphate into L-glutamate 5-semialdehyde and phosphate. The product spontaneously undergoes cyclization to form 1-pyrroline-5-carboxylate.
  Evidence for the pathway: by sequence model
